TM6SF2 (Homo sapiens): relations recorded in Comparative Toxicogenomics Database
Pathway Commons computed the links between genes from records about chemicals. Many just mean that two genes share a chemical or a treatment in the cited papers.

TM6SF2 has its expression controlled by PPARA [PMID 19710929].
TM6SF2 is affected by 17beta-estradiol [PMID 20106945]; N-Nitrosopyrrolidine [PMID 32234424]; O-methyleugenol [PMID 32234424]; Resveratrol [PMID 23557933]; Rosiglitazone [PMID 25572481]; aflatoxin B1 [PMID 20106945]; benzo[a]pyrene [PMID 22228805, 27901495, 30157460, 32234424]; beta-naphthoflavone [PMID 19737606]; butanal [PMID 26079696]; cadmium atom [PMID 35301059]; cyclosporin A [PMID 19770486, 20106945]; gold molecular entity [PMID 34973136]; pirinixic acid [PMID 19710929]; sodium arsenite [PMID 29301061, 37682722]; sunitinib [PMID 31533062]; tebuconazole [PMID 30458266]; triclosan [PMID 30510588]; valproic acid [PMID 29154799].